Local Proinflammatory Signalling Loop Facilitates Adverse Age-Associated Arterial Remodeling
A Local Proinflammatory Signalling Loop Facilitates Adverse Age-Associated Arterial Remodeling. Mingyi Wang, et al. PLoS One. 2011;6(2):e16653. PMC3035650, F7

. Simplified schematic diagram of a MCP-1/MMP-2/TGF-β1 loop signaling pathway.

Text mining of the figure suggests these Homo sapiens genes: CCR2, MMP2, TGFB1
